# 4-hydroxycinnamoyl-CoA:anthocyanin-3-O-glucoside 6''-O-acyltransferase
KEGG reaction R10237

## Equation
p-Coumaroyl-CoA + Anthocyanidin 3-O-beta-D-glucoside <=> CoA + Anthocyanidin 3-O-[6-O-(4-hydroxycinnamoyl)-beta-D-glucoside]

## Compounds
  CoA (C00010, C21H36N7O16P3S)
  p-Coumaroyl-CoA (C00223, C30H42N7O18P3S)
  Anthocyanidin 3-O-beta-D-glucoside (C15539, C21H19O10R2)
  Anthocyanidin 3-O-[6-O-(4-hydroxycinnamoyl)-beta-D-glucoside] (C20461, C30H25O12R2)

## Substrate-product pairs
  CoA / p-Coumaroyl-CoA (RC00004)
  Anthocyanidin 3-O-beta-D-glucoside / Anthocyanidin 3-O-[6-O-(4-hydroxycinnamoyl)-beta-D-glucoside] (RC00041)

## Enzymes
  anthocyanidin 3-O-glucoside 6''-O-acyltransferase (EC 2.3.1.215)

## Cross-references
  RHEA: 35414
